DC_MO1
Homo sapiens, Comparative Toxicogenomics Database, MeSH C000628791

DC_MO1 analog results in decreased activity of protein:
- KAT8 (PMID 30145373)

Effects on cell and tissue processes:
- DC_MO1 analog results in decreased cell population proliferation, in HCT116 Cells (PMID 30145373)
- DC_MO1 analog results in decreased histone H4-K16 acetylation, in HCT116 Cells (PMID 30145373)
